Complex: PEAK1-PPP1CC-SHC1 complex
Species: Homo sapiens
Database: CORUM
Description: PPP1CA and PPP1CC might be recruited to SHC1 through SGK269, alarge protein with a C-terminal pseudokinase domain and an N-terminalregion with numerous potential sites of phosphorylation and predictedinteraction motifs. (PMID: 23846654)
Synonyms: SGK269-PPP1CC-SHC1 complex
Cell line: HEK293 cells
Purification: mass spectrometry studies of complexes
Reference: PMID 23846654

Subunits (3):
- PEAK1 (pseudopodium enriched atypical kinase 1): Inactive tyrosine-protein kinase PEAK1
- PPP1CC (protein phosphatase 1 catalytic subunit gamma): Serine/threonine-protein phosphatase PP1-gamma catalytic subunit
- SHC1 (SHC adaptor protein 1): SHC-transforming protein 1
